Curated chemical-gene interactions, Comparative Toxicogenomics Database
Organism: Gallus gallus

The compound results in decreased expression of mRNA:
- CYP7A1, HNF4A (PMID 15629111)

Compound: pirinixic acid (MeSH C006253)
